luteolin glycosides biosynthesis

Source: MetaCyc pathway diagram

Identifier: PWY-6239

Processes:
1. luteolin + UDP-α-D-glucose => luteolin 7-O-β-D-glucoside + UDP
   catalysed by: luteolin 7-O-β-glucosyltransferase
2. luteolin 7-O-β-D-glucoside + UDP-α-D-glucose => H+ + UDP + luteolin-7-O-gentiobioside
   catalysed by: curcumin glucoside 1,6-glucosyltransferase (needs or is activated by (-)-methyl jasmonate); flavonoid glucoside 1,6-glucosyltransferase (needs or is activated by (-)-methyl jasmonate)
3. UDP-β-L-rhamnose + luteolin 7-O-β-D-glucoside => H+ + luteolin 7-O-neohesperidoside + UDP
   catalysed by: luteolin-7-O-glucoside 2''-O-β-L-rhamnosyltransferase
